ECM4 (SGD:S000001784)
GO-CAM causal activity model. Organism: Saccharomyces cerevisiae S288C.

Annotated activities:
- ECM4 has glutathione transferase activity [PMID 20388120]
- ECM4 acts in glutathione metabolic process [PMID 20388120]
Other statements:
- ECM4 (located in cytoplasm) [PMID 14562095]